Organism: Homo sapiens

Complexes listed under this subunit:
- OGA x2, [this subunit] x2 [PDB; PDB:5vvv]
- alphaB-crystallin-Nav1.5 complex: [this subunit], SCN5A [CORUM; PMID 26961874]
- [this subunit] x2 [PDB; PDB:3sgr, PDB:6bp9, PDB:3sgm, PDB:2klr, PDB:7roj, PDB:3j07, PDB:3sgp, PDB:2y22]

Subunit: CRYAB